# perR regulon

Organism: Bacillus subtilis 168
Source: SubtiWiki

transcriptional repressor (Fur family)

Activated targets (5):
Operon srfAA-srfAB-comS-srfAC-srfAD
  - srfAA (BSU_03480), surfactin synthetase / competence
  - srfAB (BSU_03490), surfactin synthetase / competence
  - comS (BSU_03500), antiadaptor protein (anti-MecA)
  - srfAC (BSU_03510), surfactin synthetase / competence
  - srfAD (BSU_03520), surfactin synthetase / competence

Repressed targets (19):
Operon hemA-hemX-hemC-hemD-hemB-hemL
  - hemA (BSU_28170), glutamyl-tRNA reductase
  - hemX (BSU_28160), regulatory protein, protease?
  - hemC (BSU_28150), hydroxymethylbilane synthase
  - hemD (BSU_28140), uroporphyrinogen-III synthase
  - hemB (BSU_28130), porphobilinogen synthase
  - hemL (BSU_28120), glutamate-1-semialdehyde aminotransferase
- spx (BSU_11500), transcriptional regulator Spx
- katA (BSU_08820), vegetative catalase
- fur (BSU_23520), transcriptional repressor Fur family
Operon ahpC-ahpF
  - ahpC (BSU_40090), alkyl hydroperoxide reductase (small subunit)
  - ahpF (BSU_40100), alkyl hydroperoxide reductase (large subunit) / NADH dehydrogenase
- mrgA (BSU_32990), mini-ferritin, DNA-binding stress protein
- perR (BSU_08730), transcriptional repressor (Fur family)
- pfeT (BSU_13850), Fe2+ efflux pump
Operon yjbC-spx
  - yjbC (BSU_11490), unknown
Operon nrdI-nrdE-nrdF-ymaB
  - nrdI (BSU_17370), ribonucleoside-diphosphate reductase: transcription repression
  - nrdE (BSU_17380), ribonucleoside-diphosphate reductase (alpha subunit): transcription repression
  - nrdF (BSU_17390), ribonucleoside-diphosphate reductase (beta subunit): transcription repression
  - ymaB (BSU_17400), unknown: transcription repression

Regulator gene: transcriptional regulator (Fur family)
Function: regulation of the response to peroxide
Locus: BSU_08730
